TAN1 (SGD:S000003201)
GO-CAM causal activity model. Organism: Saccharomyces cerevisiae S288C.

Annotated activities:
- TAN1 has RNA binding [direct assay: PMID 15037780]
- TAN1 acts in tRNA modification [mutant phenotype: PMID 15037780]
- TAN1 acts in tRNA acetylation [direct assay: PMID 38613394]
- KRE33 acts in tRNA acetylation [direct assay: PMID 38613394]
Other statements:
- TAN1 (located in cytoplasm) [high throughput direct assay: PMID 14562095]
- TAN1 (located in nucleus) [high throughput direct assay: PMID 14562095]